Anthranilate synthase component II (trpD, PA0650); also called Glutamine amidotransferase, Anthranilate phosphoribosyltransferase

Organism: Pseudomonas aeruginosa PAO1
General function: Involved in anthranilate phosphoribosyltransferase activity
Specific function: Chorismate + L-glutamine = anthranilate + pyruvate + L-glutamate

Metabolites
N-(5-phosphoribosyl)-anthranilate; 2-Aminobenzoic acid; Ammonia; Chorismate; Hydrogen ion; L-Glutamate; L-Glutamine; N-(5-Phospho-D-ribosyl)anthranilate; Phosphoribosyl pyrophosphate; Pyrophosphate; Pyruvic acid; Water

Gene Ontology
Function: anthranilate phosphoribosyltransferase activity; anthranilate synthase activity; carbon-carbon lyase activity; catalytic activity; lyase activity; oxo-acid-lyase activity; transferase activity; transferase activity, transferring glycosyl groups; transferase activity, transferring pentosyl groups
Process: biosynthetic process; cellular amino acid and derivative metabolic process; cellular amino acid derivative metabolic process; cellular amino acid metabolic process; cellular biogenic amine metabolic process; cellular metabolic process; glutamine family amino acid metabolic process; glutamine metabolic process; indolalkylamine metabolic process; metabolic process; tryptophan biosynthetic process; tryptophan metabolic process